Pathway figure: Regulators of phenotypic plasticity
Paper: Bidirectional interconversion of stem and non-stem cancer cell populations: A reassessment of theoretical models for tumor heterogeneity. Sanne M. van Neerven, et al. Mol Cell Oncol. 2016 Mar;3(2):e1098791. PMC4905404, F2
Candidate Homo sapiens genes, from OCR of the figure and alias matching: HGF, CD44, ABCG2
Candidate Mus musculus genes, from OCR of the figure and alias matching: Hgf, Cd44, Abcg2

Caption: Regulators of phenotypic plasticity. There are several factors that promote bidirectional interconversion via activation of stemness factors. (Upper left panel) The TME and its accompanying cancer cells facilitate the transformation of healthy fibroblasts into cancer-associated fibroblasts (CAFs), which secrete growth factors that promote interconversion in a Wnt- and Notch-dependent matter. (Upper right panel) Inflammation and infiltrating immune cells can activate the NF-κB pathway in non-stem cancer cells (NSCCs) and thereby induce dedifferentiation into cancer stem cells (CSCs). (Lower left panel) Hypoxia promotes a more stem cell-like phenotype via enhanced activation of HIF-1α and HIF-2α factors. (Lower right panel) Cellular stress induced by therapy can influence expression of drug efflux pumps and results in therapy resistance in NSCCs characteristic of CSCs, thereby indicating dedifferentiation. Numbers indicate relevant references.
